EC 3.4.23.39: plasmepsin II (BRENDA) (part 7 of 7)
Reaction: Hydrolysis of the bonds linking certain hydrophobic residues in hemoglobin or globin. Also cleaves the small molecule substrates such as Ala-Leu-Glu-Arg-Thr-Phe!Phe(NO2)-Ser-Phe-Pro-Thr
Localisation in Plasmodium falciparum: vacuole [Gluzman 1994, Francis 1997, Mishra 2018]; membrane (proplasmepsin II is a type II integral membrane protein that is transported though the secretory pathway before cleavage to the soluble form) [Francis 1997]; vacuole (digestive vacuole) [Dame 1994]; vacuole (food vacuole) [Asojo 2002, Le Bonniec 1999]; food vacuole [Kim 2006]; vacuole (pro-plasmepsin II is transported through the secretory system to cytostomal vacuoles and then is carried along with its substrate hemoglobin to the food vacuole where it is proteolytically processed to mature PMII) [Klemba 2004]; vacuole (the plasmepsins, although not essential, contribute significantly to the fitness of the parasite and are required for efficient degradation of endosomal vesicles delivered to the digestive vacuole) [Bonilla 2007]
Source tissue in Plasmodium falciparum: Plasmodium falciparum-infected cultured human erythrocytes [Noteberg 2003]; trophozoite (the proplasmepsin II gene is not transcribed until the later trophozoite stage of parasite growth) [Moon 1997]; bloodstream form [DellAgli 2006]; hypnozoite [DellAgli 2006]
Post-translational modification in Plasmodium falciparum: proteolytic modification (the proenzyme has an unusually long propart of 125 amino acid residues that mediates type II membrane anchoring of the proenzyme, activation occurs by removal of the propart, proplasmepsin II can autoactivate at acidic pH) [Berry 2000]; proteolytic modification (proplasmepsin maturation appears to require acidic conditions, proplasmepsin maturation may not be autocatalytic in vivo) [Francis 1997]; proteolytic modification (recombinant proplasmepsin II autoactivates at acidic pH, but the location of the cleavage site varies dependening on the conditions used) [Moon 1998]; proteolytic modification (plasmepsin II is produced as a precursor. The propart region, about 120 residues, is more than twice as long as those of archetypal zymogens) [Moon 1997]; proteolytic modification (the processing of PM II and IV occurs via an intra- and inter-molecular autocatalytic event as well as via a transcatalytic event between them) [Kim 2006]; proteolytic modification (pro-plasmepsin II is transported through the secretory system to cytostomal vacuoles and then is carried along with its substrate hemoglobin to the food vacuole where it is proteolytically processed to mature PMII) [Klemba 2004]; proteolytic modification (the large N-terminal displacement and the interdomain shift from the proenzyme structure to active plasmepsin are promoted by essential dynamics sampling. An intermediate, stabilized by electrostatic interactions between the catalytic dyad and the N-terminus of mature plasmepsin, is observed along all activation trajectories. The stabilizing interactions in the activation intermediate of plasmepsin are similar to those in the X-ray structure of pepsinogen. The catalytic aspartates act as hydrogen bond acceptors for the N-terminal amino group and the Ser2 hydroxyl in plasmepsin, and the side chains of Lys36pro and Tyr9 in pepsinogen) [Friedman 2008]; proteolytic modification (PSM2 is less active after maturation. At pH 2.2 PSM2 activity is observed only without maturation) [Marcoux 2010]; proteolytic modification (protein is expressed as an inactive zymogen with a large prosegment) [Parr-Vasquez 2010]; proteolytic modification (the PMII zymogen utilizes a prosegment-catalyzed folding mechanism) [Xiao 2011]
Variants in Plasmodium falciparum: engineering a plasmepsin II with the active site surface of plasmepsin I largely maintains the plasmepsin II substrate and inhibitor specificity [Siripurkpong 2002]; M205S (mutant enzyme with reduced chances of autolysis during purification) [Asojo 2002]; I287E (changes in substrate specificity compared to wild-type enzyme, the turnover-number for Ala-Leu-Glu-Arg-Nle-Phe-Phe(NO2)-Ser-Phe-Pro is 42% of that of the wild-type enzyme, the Km-value is 51% of that of the wild-type enzyme) [Westling 1999]; M13E (the turnover-number for Ala-Leu-Glu-Arg-Nle-Phe-Phe(NO2)-Ser-Phe-Pro is 1.16fold higher than the turnover-number of the wild-type enzyme, the Km-value is 54% of that of the wild-type enzyme) [Westling 1999]; M13E/I287E (changes in substrate specificity compared to wild-type enzyme, the turnover-number for Ala-Leu-Glu-Arg-Nle-Phe-Phe(NO2)-Ser-Phe-Pro is 1.48fold higher than the turnover-number of the wild-type enzyme, the Km-value is 1.23fold higher than that of the wild-type enzyme) [Westling 1999]; S77D (changes in substrate specificity compared to wild-type enzyme, cleavage of Lys-Glu-Phe-Val-Lys-Phe(NO2)-Ala-Leu-Lys that is not cleaved by the wild-type enzyme, the turnover-number for Ala-Leu-Glu-Arg-Nle-Phe-Phe(NO2)-Ser-Phe-is 54% of the turnover-number of the wild-type enzyme, the Km-value is 71% of that of the wild-type enzyme) [Westling 1999]; D158A (active-site mutant of both plasmepsin II and IV shows neither autocatalytic processing nor proteolytic activities) [Kim 2006]; D338A (active-site mutant of both plasmepsin II and IV shows neither autocatalytic processing nor proteolytic activities) [Kim 2006]; active-site mutants of both plasmepsin II and IV showed neither autocatalytic processing nor proteolytic activities. The mutants of both plasmepsins are efficiently processed upon incubation with their respective wild type proteins [Kim 2006]; proteolytic modification (prodomain processing of plasmepsin II and plasmepsin IV occurs via an intra- and inter-molecular autocatalytic event as well as via a transcatalytic event between them) [Kim 2006]; the role of the prosegment in aspartic proteinase structure and function is investigated by generating a chimeric protein consisting of the porcine pepsinogen prosegment fused to the mature region of PMII (pepproPMII): Chimeric protein pepproPMII is capable of both autoactivation and hydrolysis of a synthetic substrate. CD measurements indicate that pepproPMII has reduced thermal stability when compared with zymogen PMII. Prosegment is not critical to obtain a functional enzyme but likely plays a role in protein stabilization [Parr-Vasquez 2010]
Variants in Plasmodium falciparum: the role of the prosegment in aspartic proteinase structure and function is investigated by generating a chimeric protein consisting of the prosegment of PMII fused to pepsin (PMIIpropep). Chimeric protein is expressed in Escherichia coli but extremely unstable suggesting protein misfolding [Parr-Vasquez 2010]
Subunits in Plasmodium falciparum: x * 36924, calculation from nucleotide sequence [Dame 1994]; dimer [Asojo 2002]; x * 37000, mature enzyme, SDS-PAGE [Mishra 2018]; x * 43000, truncated zymogen, SDS-PAGE [Mishra 2018]; x * 60000, thioredoxin-tagged enzyme, SDS-PAGE [Mishra 2018]
Molecular weight in Plasmodium falciparum: 36924 Da (x * 36924, calculation from nucleotide sequence) [Dame 1994]; 38000 Da (activated form) [Marcoux 2010]; 43000 Da (precursor form) [Marcoux 2010]
pH optimum in Plasmodium falciparum: 5 [Tyas 1998]; 4.5 [Dame 1994]; 4.5 (assay at) [Degliesposti 2009, Luksch 2010]; 5 (assay at) [Friedman 2009, Gupta 2010, Faeh 2009]; 2.2 (assay at, PSM2 produces more cleavage sites at pH 4.5 than at pH 2.2. At pH 2.2 PSM2 activity is observed only without maturation) [Marcoux 2010]; 4.5 (assay at, at pH 4.5 the number of cleavage sites is lower at 0°C than at room temperature. PSM2 produces more cleavage sites at pH 4.5 than at pH 2.2) [Marcoux 2010]; 4.7 (assay at) [Mohapatra 2010]; 5 (optimal pH of wild-type PMII, chimeric PMII and PMII without prosegment) [Parr-Vasquez 2010]
pH range in Plasmodium falciparum: 3.5-6.5 (active over the range) [Tyas 1998]; 3.5-6 (pH 3.5: about 65% of maximal activity, pH 6.0: about 30% of maximal activity, hydrolysis of Leu-Glu-Arg-Ile-Phe-Phe(NO2)-Ser-Phe) [Moon 1997]; 4-5.5 (pH 4.0: about 40% of maximal activity, pH 5.5: about 10% of maximal activity) [Dame 1994]; 3-5 (the zpepproPMII chimeric protein (porcine pepsinogen prosegment fused to the mature region of PMII) activates at pH 3-5. Activation at these pH values is consistent with the pH-dependent autoactivation observed for wildtype zymogen PMII) [Parr-Vasquez 2010]
Temperature optimum in Plasmodium falciparum: 37 °C (assay at) [Degliesposti 2009, Mohapatra 2010, Gupta 2010, Faeh 2009]; assay at room temperature. At pH 4.5 the number of cleavage sites is lower at 0°C than at room temperature [Marcoux 2010]; assay at, at pH 4.5 the number of cleavage sites is lower at 0°C than at room temperature [Marcoux 2010]
Crystal structure in Plasmodium falciparum: plasmepsin II in complex with isovaleryl pepstatin [Berry 2000]; plasmepsin II in complex with pepstatin A [Moon 1998]; crystallization of proplasmepsin II by sitting drops [Bernstein 1999]; crystal structure of Met205Ser mutant enzyme in complex with the two inhibitors rs367 and rs370, crystals are grown at 293 K by vapor diffusion in hanging drops [Asojo 2002]; crystal structure of uncomplexed plasmepsin II as well as the complex with the potent inhibitor EH58, crystals are grown at 20°C by vapor diffusion in hanging drops [Asojo 2003]; hanging drop method, X-ray structure of plasmepsin II complexed with the potent non-peptidomimetic achiral inhibitor at 1.6 A [Prade 2005]; plasmepsin II in complex with inhibitor N-[(1S)-1-([(1S,2S)-1-([(4-bromobenzyl)oxy]methyl)-4-([(1S)-2-([(1S)-1-carbamoylbutyl]amino)-2-hydroxy-1-methylethyl]amino)-2-hydroxy-4-oxobutyl]carbamoyl)-2-methylpropyl]-4,5-dihydropyridine-2-carboxamide [Johansson 2005]; crystal structures of Plm II, uncomplexed and in complex with different inhibitors, reveal considerable conformational flexibility [Ersmark 2006b]; the aspartic acid residues in structure PDB 1lfA is noncoplanar. The catalytic water molecule is present, but the plane of the carboxylate group of Asp214 is rotated by 66° from its original position [Robbins 2009]; molecular dynamics simulation using inhibitor (R)-N-[(1S,2R)-2-Hydroxyindan-1-yl]-3-[(2S,3S)-3-(2,6-dimethyl-4-(pyridine-4-ylmethyl)amino-phenoxyacetyl)amino-2-hydroxy-4-phenylbutanoyl]-5,5-dimethyl-1,3-thiazolidine-4-carboxamide [Hidaka 2008]; sequence and structural analysis combined with molecular dynamics simulations to predict the functional residues. Residues Y17, V105, T108, L191, L242, Q275, and T298 are important for plasmepsin function. Residues V105 and T108 are localized in a flap of an interior pocket. There is a rapid conformational change in the L3 region of plasmepsins that closes the active site [Valiente 2008]; ligand docking studies with plasmepsin II predict binding of benzimidazole compounds at the center of the extended substrate-binding cleft. According to the plausible mode of binding,the pyridine ring of benzimidazole compounds interact with S1' subsite residues whereas the acetophenone moiety is in contact with S1-S3 subsites of plasmepsin II active center [Saify 2012]; generation of 3D-QSAR pharmacophore models for binding of PlmII inhibitors. A series of 26 inhibitors were modeled in the binding clefts of the PlmII and human cathepsin D to establish QSAR models of the proteases inhibition. The contributions of the P2 and P3' residues to the inhibitors binding affinity are responsible for the target selectivity [Dali 2011]
Crystal structure in Plasmodium falciparum: in complex with inhibitors, sitting drop vapor diffusion method, using either 0.1 M HEPES pH 7.5 and 1.4 M sodium citrate tribasic dihydrate or 0.2 M lithium sulfate, 1.26 M ammonium sulfate, 0.1 M Tris pH 8.5 [Mishra 2018]
Cloning in Plasmodium falciparum: engineering a plasmepsin II with the active site surface of plasmepsin I and expression in Escherichia coli [Siripurkpong 2002]; expression in Escherichia coli [Tyas 1998, Xiao 2011]; DNA encoding the last 48 residues of the propart and the whole mature sequence of plasmepsin II is inserted into the T7 dependent vector pET 3a for high level expression in Escherichia coli [Hill 1994]; expression as a glutathione-S-transferase-proteinase fusion construct in Escherichia coli [Dame 1994]; wild-type and mutant enzymes [Kim 2006]; DNA encoding the last 48 residues of the pro-part and the whole mature sequence of Plasmodium falciparum plasmepsin II is cloned into the T7-dependent vector pET3a for expression in Escherichia coli BL21 [Prade 2005]; recombinantly expressed in Escherichia coli BL21 [Degliesposti 2009]; PSM2 (residues 78-453) are recombinantly expressed [Marcoux 2010]; expressed in Escherichia coli as a recombinant protein [Mohapatra 2010]; recombinantly expressed in Escherichia coli [Gupta 2010]; expressed in Escherichia coli [Parr-Vasquez 2010]; expressed in Escherichia coli Rosetta-gami B (DE3) pLysS cells [Mishra 2018]
Purification in Plasmodium falciparum: proplasmepsin [Moon 1997]; using a Q-Sepharose fast flow column [Degliesposti 2009]; protein is autoactivated at pH 4.7 [Gupta 2010]; using nickel affinity chromatography and gel filtration [Parr-Vasquez 2010]; Ni-NTA column chromatography and Superdex 75 gel filtration [Mishra 2018]
Renaturation in Plasmodium falciparum: differential scanning calorimetry reveals that the native state of PMII is irreversibly unfolded, and in the pH range of 6.5-8.0, PMII refolds to a denatured state with higher thermal stability than native state. The denatured state can also be formed upon partially unfolding PMII at pH 11.0 and 37°C for 2 h, followed by adjustment to a pH in the range of 6.5-8.0. While the denatured state can be folded/unfolded reversibly, the native state exists as a kinetically trapped state. The native state is kinetically trapped by an unfolding barrier of 25.5 kcal/mol, and yet once unfolded, is prevented from folding by a comparable folding barrier [Xiao 2011]
Application in Plasmodium falciparum: medicine (inhibitors of plasmepsin II are potential antimalarial agents) [Boss 2004]; medicine (plasmepsin is an important target for the development of antimalarial drugs, since its inhibition leads to the starvation of Plasmodium falciparum) [Kiso 2004]; analysis (cheap and high-throughput heterogeneous enzymatic assay for measuring plasmepsin II activity in order to use it as a tool in the discovery of new inhibitors of this enzyme) [Salas 2004]; molecular biology (plasmepsin 2 but not plasmepsin 4 is a pential tool for hydrogen/deuterium exchange coupled to mass spectroscopy (DXMS) studies) [Marcoux 2010]
Names used in Plasmodium falciparum: PLm II [Ersmark 2006a, Ersmark 2006b, Luksch 2010, Gupta 2010, Huizing 2015, Rasina 2016, Singh 2015, McGillewie 2015]; plasmepsin II [Romeo 2004, Istvan 2005, Moura 2009, Degliesposti 2009, Friedman 2009, Mohapatra 2010, Gupta 2010, Parr-Vasquez 2010]; PLMII [Romeo 2004, Dali 2011]; PM II [Kim 2006, Istvan 2005, Friedman 2009, Faeh 2009]; malarial aspartic protease [Kiso 2004]; PMII [Boss 2006, Parr-Vasquez 2010, Mishra 2018]; pfpm2 [Bonilla 2007]; plasmepsin 2 [Marcoux 2010, Nerdy 2017, Singh 2015]; PSM2 [Marcoux 2010]

Protein in Plasmodium sp.: studied in [Friedman 2007, Liu 2006]
Substrates and products in Plasmodium sp.: multiple explicit-water molecular dynamics simulations of plasmepsin II, uncomplexed and with a hydroxypropylamine peptidomimetic inhibitor, indicate that protonation of Asp214 favours a stable active site structure [Friedman 2007]; Hemoglobin + H2O -> ? [Liu 2006]
Variants in Plasmodium sp.: D214A (mutation abolishes proteolytic activity) [Liu 2006]; D34A (mutation abolishes proteolytic activity) [Liu 2006]; D34S (mutation abolishes proteolytic activity) [Liu 2006]; D34S/D214S (mutation abolishes proteolytic activity) [Liu 2006]
Subunits in Plasmodium sp.: monomer (PM II exists mainly as a monomer in solution and that the monomer is fully functional for catalysis) [Liu 2006]
Names used in Plasmodium sp.: PM II [Friedman 2007, Liu 2006]

Protein in Plasmodium falciparum HB3: studied in [Dame 1994]
Natural substrates and products in Plasmodium falciparum HB3: Hemoglobin + H2O -> ? (the enzyme participates in the hemoglobin digestive pathway) [Dame 1994]

References:
[Gluzman 1994] Gluzman, I.Y.; Francis, S.E.; Oksman, A.; Smith, C.E.; Duffin, K.L.; Goldberg, D.E. Order and specificity of the Plasmodium falciparum hemoglobin degradation pathway (1994), J. Clin. Invest., 93, 1602-1608.
[Berry 2000] Berry, C. Plasmepsins as antimalarial targets (2000), Curr. Opin. Drug Discov. Devel., 3, 624-629.
[Francis 1997] Francis, S.E.; Banerjee, R.; Goldberg, D.E. Biosynthesis and maturation of the malaria aspartic hemoglobinases plasmepsins I and II (1997), J. Biol. Chem., 272, 14961-14968.
[Moon 1998] Moon, R.P.; Bur, D.; Loetscher, H.; D'Arcy, A.; Tyas, L.; Oefner, C.; Grueninger-Leitch, F.; Mona, D.; Rupp, K.; Dorn, A.; Matile, H.; Certa, U.; Berry, C.; Kay, J.; Ridley, R.G. Studies on plasmepsins I and II from the malarial parasite Plasmodium falciparum and their exploitation as drug targets (1998), Adv. Exp. Med. Biol., 436, 397-406.
[Noteberg 2003] Noteberg, D.; Hamelink, E.; Hulten, J.; Wahlgren, M.; Vrang, L.; Samuelsson, B.; Hallberg, A. Design and synthesis of plasmepsin I and plasmepsin II inhibitors with activity in Plasmodium falciparum-infected cultured human erythrocytes (2003), J. Med. Chem., 46, 734-746.
[Siripurkpong 2002] Siripurkpong, P.; Yuvaniyama, J.; Wilairat, P.; Goldberg, D.E. Active Site Contribution to Specificity of the Aspartic Proteases Plasmepsins I and II (2002), J. Biol. Chem., 277, 41009-41013.
[Tyas 1998] Tyas, L.; Moon, R.P.; Loetscher, H.; Dunn, B.M.; Kay, J.; Ridley, R.G.; Berry, C. Plasmepsins I and II from the malarial parasite Plasmodium falciparum (1998), Adv. Exp. Med. Biol., 436, 407-411.
[Moon 1997] Moon, R.P.; Tyas, L.; Certa, U.; Rupp, K.; Bur, D.; Jacquet, C.; Matile, H.; Loetscher, H.; Grueninger-Leitch, F.; et al. Expression and characterization of plasmepsin I from Plasmodium falciparum (1997), Eur. J. Biochem., 244, 552-560.
[Hill 1994] Hill, J.; Tyas, L.; Phylip, L.H.; Kay, J.; Dunn, B.M.; Berry, C. High level expression and characterisation of plasmepsin II, an aspartic proteinase from Plasmodium falciparum (1994), FEBS Lett., 352, 155-158.
[Dame 1994] Dame, J.B.; Reddy, G.R.; Yowell, C.A.; Dunn, B.M.; Kay, J.; Berry, C. Sequence, expression and modeled structure of an aspartic proteinase from the human malaria parasite Plasmidum falciparum (1994), Mol. Biochem. Parasitol., 64, 177-190.
[Bernstein 1999] Bernstein, N.K.; Cherney, M.M.; Loetscher, H.; Ridley, R.G.; James, M.N.G. Crystal structure of the novel aspartic proteinase zymogen proplasmepsin II from Plasmodium falciparum (1999), Nat. Struct. Biol., 6, 32-37.
[Asojo 2002] Asojo, O.A.; Afonina, E.; Gulnik, S.V.; Yu, B.; Erickson, J.W.; Randad, R.; Medjahed, D.; Silva, A.M. Structures of Ser205 mutant plasmepsin II from Plasmodium falciparum at 1.8 A in complex with the inhibitors rs367 and rs370 (2002), Acta Crystallogr. Sect. D, 58, 2001-2008.
[Asojo 2003] Asojo, O.A.; Gulnik, S.V.; Afonina, E.; Yu, B.; Ellman, J.A.; Haque, T.S.; Silva, A.M. Novel uncomplexed and complexed structures of plasmepsin II, an aspartic protease from Plasmodium falciparum (2003), J. Mol. Biol., 327, 173-181.
[Westling 1999] Westling, J.; Cipullo, P.; Hung, S.H.; Saft, H.; Dame, J.B.; Dunn, B.M. Active site specificity of plasmepsin II (1999), Protein Sci., 8, 2001-2009.
[Le Bonniec 1999] Le Bonniec, S.; Deregnaucourt, C.; Redeker, V.; Banerjee, R.; Grellier, P.; Goldberg, D.E.; Schrevel, J. Plasmepsin II, an acidic hemoglobinase from the Plasmodium falciparum food vacuole, is active at neutral pH on the host erythrocyte membrane skeleton (1999), J. Biol. Chem., 274, 14218-14223.
[Ersmark 2006a] Ersmark, K.; Nervall, M.; Gutierrez-de-Teran, H.; Hamelink, E.; Janka, L.K.; Clemente, J.C.; Dunn, B.M.; Gogoll, A.; Samuelsson, B.; Qvist, J.; Hallberg, A. Macrocyclic inhibitors of the malarial aspartic proteases plasmepsin I, II, and IV (2006), Bioorg. Med. Chem., 14, 2197-2208.
[Romeo 2004] Romeo, S.; DellAgli, M.; Parapini, S.; Rizzi, L.; Galli, G.; Mondani, M.; Sparatore, A.; Taramelli, D.; Bosisio, E. Plasmepsin II inhibition and antiplasmodial activity of Primaquine-Statine double-drugs (2004), Bioorg. Med. Chem. Lett., 14, 2931-2934.
[Boss 2004] Boss, C.; Richard-Bildstein, S.; Furnari, R.; Bourgeois, J.; Corminboeuf, O.; Grisostomi, C.; Coppex, L.; Harris, L.; Prade, L.; Meyer, S.; Binkert, C.; Fischli, W.; Brun, R.; Weller, T. Inhibitors of plasmepsin II - potential antimalarial agents (2004), Chimia, 58, 634-639.
[Kim 2006] Kim, Y.M.; Lee, M.H.; Piao, T.G.; Lee, J.W.; Kim, J.H.; Lee, S.; Choi, K.M.; Jiang, J.H.; Kim, T.U.; Park, H. Prodomain processing of recombinant plasmepsin II and IV, the aspartic proteases of Plasmodium falciparum, is auto- and trans-catalytic (2006), J. Biochem., 139, 189-195.
[Prade 2005] Prade, L.; Jones, A.F.; Boss, C.; Richard-Bildstein, S.; Meyer, S.; Binkert, C.; Bur, D. X-ray structure of plasmepsin II complexed with a potent achiral inhibitor (2005), J. Biol. Chem., 280, 23837-23843.
[Istvan 2005] Istvan, E.S.; Goldberg, D.E. Distal substrate interactions enhance plasmepsin activity (2005), J. Biol. Chem., 280, 6890-6896.
[Klemba 2004] Klemba, M.; Beatty, W.; Gluzman, I.; Goldberg, D.E. Trafficking of plasmepsin II to the food vacuole of the malaria parasite Plasmodium falciparum (2004), J. Cell Biol., 164, 47-56.
[Johansson 2005] Johansson, P.O.; Lindberg, J.; Blackman, M.J.; Kvarnstroem, I.; Vrang, L.; Hamelink, E.; Hallberg, A.; Rosenquist, A.; Samuelsson, B. Design and synthesis of potent inhibitors of plasmepsin I and II: X-ray crystal structure of inhibitor in complex with plasmepsin II (2005), J. Med. Chem., 48, 4400-4409.
[Kiso 2004] Kiso, A.; Hidaka, K.; Kimura, T.; Hayashi, Y.; Nezami, A.; Freire, E.; Kiso, Y. Search for substrate-based inhibitors fitting the S2 space of malarial aspartic protease plasmepsin II (2004), J. Pept. Sci., 10, 641-647.
[Salas 2004] Salas, E.; Ramirez, A.; Otero-Bilbao, A.; Vazquez, R.; Reyes, O.; Mendiola, J.; Duarte, C.A.; Otero-Gonzalez, A.; Gutierrez, O.A.; Chavez, M.A. A heterogeneous enzymatic assay for quantification of plasmepsin II activity and the evaluation of its inhibitors (2004), J. Pharm. Biomed. Anal., 34, 833-840.
[Ersmark 2006b] Ersmark, K.; Samuelsson, B.; Hallberg, A. Plasmepsins as potential targets for new antimalarial therapy (2006), Med. Res. Rev., 26, 626-666.
[Boss 2006] Boss, C.; Corminboeuf, O.; Grisostomi, C.; Meyer, S.; Jones, A.F.; Prade, L.; Binkert, C.; Fischli, W.; Weller, T.; Bur, D. Achiral, cheap, and potent inhibitors of plasmepsins I, II, and IV (2006), ChemMedChem, 1, 1341-1345.
[Friedman 2007] Friedman, R.; Caflisch, A. The protonation state of the catalytic aspartates in plasmepsin II (2007), FEBS Lett., 581, 4120-4124.
[Liu 2006] Liu, J.; Istvan, E.S.; Goldberg, D.E. Hemoglobin-degrading plasmepsin II is active as a monomer (2006), J. Biol. Chem., 281, 38682-38688.
[DellAgli 2006] DellAgli, M.; Parapini, S.; Galli, G.; Vaiana, N.; Taramelli, D.; Sparatore, A.; Liu, P.; Dunn, B.M.; Bosisio, E.; Romeo, S. High antiplasmodial activity of novel plasmepsins I and II inhibitors (2006), J. Med. Chem., 49, 7440-7449.
[Bonilla 2007] Bonilla, J.A.; Bonilla, T.D.; Yowell, C.A.; Fujioka, H.; Dame, J.B. Critical roles for the digestive vacuole plasmepsins of Plasmodium falciparum in vacuolar function (2007), Mol. Microbiol., 65, 64-75.
[Robbins 2009] Robbins, A.H.; Dunn, B.M.; Agbandje-McKenna, M.; McKenna, R. Crystallographic evidence for noncoplanar catalytic aspartic acids in plasmepsin II resides in the Protein Data Bank (2009), Acta Crystallogr. Sect. D, 65, 294-296.
[Hidaka 2008] Hidaka, K.; Kimura, T.; Ruben, A.J.; Uemura, T.; Kamiya, M.; Kiso, A.; Okamoto, T.; Tsuchiya, Y.; Hayashi, Y.; Freire, E.; Kiso, Y. Antimalarial activity enhancement in hydroxymethylcarbonyl (HMC) isostere-based dipeptidomimetics targeting malarial aspartic protease plasmepsin (2008), Bioorg. Med. Chem., 16, 10049-10060.
[Valiente 2008] Valiente, P.A.; Batista, P.R.; Pupo, A.; Pons, T.; Valencia, A.; Pascutti, P.G. Predicting functional residues in Plasmodium falciparum plasmepsins by combining sequence and structural analysis with molecular dynamics simulations (2008), Proteins, 73, 440-457.
[Friedman 2008] Friedman, R.; Caflisch, A. Pepsinogen-like activation intermediate of plasmepsin II revealed by molecular dynamics analysis (2008), Proteins, 73, 814-827.
[Moura 2009] Moura, P.A.; Dame, J.B.; Fidock, D.A. Role of Plasmodium falciparum digestive vacuole plasmepsins in the specificity and antimalarial mode of action of cysteine and aspartic protease inhibitors (2009), Antimicrob. Agents Chemother., 53, 4968-4978.
[Degliesposti 2009] Degliesposti, G.; Kasam, V.; Da Costa, A.; Kang, H.K.; Kim, N.; Kim, D.W.; Breton, V.; Kim, D.; Rastelli, G. Design and discovery of plasmepsin II inhibitors using an automated workflow on large-scale grids (2009), ChemMedChem, 4, 1164-1173.
[Friedman 2009] Friedman, R.; Caflisch, A. Discovery of plasmepsin inhibitors by fragment-based docking and consensus scoring (2009), ChemMedChem, 4, 1317-1326.
[Luksch 2010] Luksch, T.; Blum, A.; Klee, N.; Diederich, W.E.; Sotriffer, C.A.; Klebe, G. Pyrrolidine derivatives as plasmepsin inhibitors: binding mode analysis assisted by molecular dynamics simulations of a highly flexible protein (2010), ChemMedChem, 5, 443-454.
[Marcoux 2010] Marcoux, J.; Thierry, E.; Vives, C.; Signor, L.; Fieschi, F.; Forest, E. Investigating alternative acidic proteases for H/D exchange coupled to mass spectrometry: plasmepsin 2 but not plasmepsin 4 is active under quenching conditions (2010), J. Am. Soc. Mass Spectrom., 21, 76-79.
[Mohapatra 2010] Mohapatra, S.C.; Tiwari, H.K.; Singla, M.; Rathi, B.; Sharma, A.; Mahiya, K.; Kumar, M.; Sinha, S.; Chauhan, S.S. Antimalarial evaluation of copper(II) nanohybrid solids: inhibition of plasmepsin II, a hemoglobin-degrading malarial aspartic protease from Plasmodium falciparum (2010), J. Biol. Inorg. Chem., 15, 373-385.
[Gupta 2010] Gupta, D.; Yedidi, R.S.; Varghese, S.; Kovari, L.C.; Woster, P.M. Mechanism-based inhibitors of the aspartyl protease plasmepsin II as potential antimalarial agents (2010), J. Med. Chem., 53, 4234-4247.
[Faeh 2009] Faeh, C.; Hardegger, L.A.; Baitsch, L.; Schweizer, W.B.; Meyer, S.; Bur, D.; Diederich, F. New organofluorine building blocks: inhibition of the malarial aspartic proteases plasmepsin II and IV by alicyclic alpha,alpha-difluoroketone hydrates (2009), Org. Biomol. Chem., 7, 3947-3957.
[Parr-Vasquez 2010] Parr-Vasquez, C.L.; Yada, R.Y. Functional chimera of porcine pepsin prosegment and Plasmodium falciparum plasmepsin II (2010), Protein Eng. Des. Sel., 23, 19-26.
[Xiao 2011] Xiao, H.; Dee, D.; Yada, R.Y. The native conformation of plasmepsin II is kinetically trapped at neutral pH (2011), Arch. Biochem. Biophys., 513, 102-109.
[Saify 2012] Saify, Z.S.; Azim, M.K.; Ahmad, W.; Nisa, M.; Goldberg, D.E.; Hussain, S.A.; Akhtar, S.; Akram, A.; Arayne, A.; Oksman, A.; Khan, I.A. New benzimidazole derivatives as antiplasmodial agents and plasmepsin inhibitors: Synthesis and analysis of structure-activity relationships (2012), Bioorg. Med. Chem. Lett., 22, 1282-1286.
[Dali 2011] Dali, B.; Keita, M.; Megnassan, E.; Frecer, V.; Miertus, S. Insight into selectivity of peptidomimetic inhibitors with modified statine core for plasmepsin II of Plasmodium falciparum over human Cathepsin D (2011), Chem. Biol. Drug Des., 79, 411-430.
[Nerdy 2017] Nerdy, N. In silico docking roselle (Hibiscus sabdariffa L.) calyces flavonoids as antimalarial against plasmepsin 1 and plasmepsin 2 (2017), Asian J. Pharm. Clin. Res., 10., 183 .
[Mishra 2018] Mishra, V.; Rathore, I.; Arekar, A.; Sthanam, L.K.; Xiao, H.; Kiso, Y.; Sen, S.; Patankar, S.; Gustchina, A.; Hidaka, K.; Wlodawer, A.; Yada, R.Y.; Bhaumik, P. Deciphering the mechanism of potent peptidomimetic inhibitors targeting plasmepsins - biochemical and structural insights (2018), FEBS J., 285, 3077-3096 .
[Huizing 2015] Huizing, A.P.; Mondal, M.; Hirsch, A.K. Fighting malaria structureguided discovery of nonpeptidomimetic plasmepsin inhibitors (2015), J. Med. Chem., 58, 5151-5163 .
[Rasina 2016] Rasina, D.; Otikovs, M.; Leitans, J.; Recacha, R.; Borysov, O.V.; Kanepe-Lapsa, I.; Domraceva, I.; Pantelejevs, T.; Tars, K.; Blackman, M.J.; Jaudzems, K.; Jirgensons, A. Fragment-based discovery of 2-aminoquinazolin-4(3H)-ones as novel class nonpeptidomimetic inhibitors of the plasmepsins I, II, and IV (2016), J. Med. Chem., 59, 374-387 .
[Singh 2015] Singh, A.K.; Rathore, S.; Tang, Y.; Goldfarb, N.E.; Dunn, B.M.; Rajendran, V.; Ghosh, P.C.; Singh, N.; Latha, N.; Singh, B.K.; Rawat, M.; Rathi, B. Hydroxyethylamine based phthalimides as new class of plasmepsin hits design, synthesis and antimalarial evaluation (2015), PLoS ONE, 10, e0139347 .
[McGillewie 2015] McGillewie, L.; Soliman, M.E. Flap flexibility amongst plasmepsins I, II, III, IV, and V Sequence, structural, and molecular dynamics analyses (2015), Proteins, 83, 1693-1705 .